ROCK1
Type: protein
Organism: Homo sapiens
Identifier: Q13464
Protein name: Rho-associated protein kinase 1

Curated causal relations that act on it:
RAC1 (Ras-related C3 botulinum toxin substrate 1) up-regulates the activity of ROCK1 by binding.
  Evidence (PMID 27571105; Homo sapiens): Although there are other activators of PCP, Wnt5a can activate the PCP pathway by forming a complex with Fzd and Ror2 receptors, activating DVL, which in turn activates Rho-family small GTPases, including RhoA and Rac, and their downstream effectors, Rho-associated protein kinase (ROCK), the actin-binding protein, Filamin A and c-Jun N-terminal protein kinase (JNK)

RHOA (Transforming protein RhoA) up-regulates the activity of ROCK1 by binding.
  Evidence (PMID 23151663; Homo sapiens): Planar cell polarity (pcp) signalling triggers activation of the small gtpases rhoa and rac1, which in turn activate rho kinase (rock) and jun-n-terminal kinase (jnk), respectively, leading to actin polymerization and microtubule stabilization.
  Evidence (PMID 25010901; Homo sapiens): Rho-associated coiled-coil containing kinases (ROCK) were originally identified as effectors of the RhoA small GTPase

CASP3 (Caspase-3) up-regulates ROCK1 by cleavage.
  Evidence (PMID 11283607; Homo sapiens): Rock i is cleaved by casp3 at a conserved detd1113/g sequence and its carboxy-terminal inhibitory domain is removed, resulting in deregulated and constitutive kinase activity.

Caspase 3 complex (complex: CASP3) up-regulates ROCK1 by cleavage.
  Evidence (PMID 11283607; Homo sapiens): Rock i is cleaved by casp3 at a conserved detd1113/g sequence and its carboxy-terminal inhibitory domain is removed, resulting in deregulated and constitutive kinase activity.

DRAM2 (DNA damage-regulated autophagy modulator protein 2) increases the expression of ROCK1 by transcriptional regulation (indirect).
  Evidence (PMID 30755245; Homo sapiens): Here, we show that DRAM2 may act as an oncogenic regulator in non-small cell lung cancer (NSCLC). Furthermore, DRAM2 overexpression increased the expression of proteins RAC1, RHOA, RHOC, ROCK1, and decreased RHOB expression, all of which are cell migration factors.

N-(6-fluoro-1H-indazol-5-yl)-6-methyl-2-oxo-4-[4-(trifluoromethyl)phenyl]-3,4-dihydro-1H-pyridine-5-carboxamide (chemical) down-regulates the activity of ROCK1 by chemical inhibition.
  Evidence (PMID 19740074; Homo sapiens, HEK-293 cell): We also observed that several ROCK (Rho kinase) inhibitors such as Y-27632 and H-1152, suppressed LRRK2 with similar potency to which they inhibited ROCK2. In contrast, GSK429286A, a selective ROCK inhibitor, did not significantly inhibit LRRK2.

Y-27632 (chemical) down-regulates ROCK1 by chemical inhibition.
  Evidence (Other; Homo sapiens; Selleck)